MNXR168631: [methyl-Co(III) methylamine-specific corrinoid protein]:coenzyme M methyltransferase

Reaction: Co(I)-[trimethylamine-specific corrinoid protein] + methyl-coenzyme M = methyl-Co(III)-[trimethylamine-specific corrinoid protein] + coenzyme M
Not balanced or not checked.
Compounds:
- Co(I)-[trimethylamine-specific corrinoid protein] (MNXM1090254; rheaG:11124)
- methyl-coenzyme M (MNXM671; chebi:58286), C3H7O3S2, charge -1, SMILES CSCCS(=O)(=O)[O-]
- methyl-Co(III)-[trimethylamine-specific corrinoid protein] (MNXM1090255; rheaG:11126)
- coenzyme M (MNXM399; chebi:58319), C2H5O3S2, charge -1, SMILES O=S(=O)([O-])CCS
EC numbers: 2.1.1.247 ([methyl-Co(III) methylamine-specific corrinoid protein]:coenzyme M methyltransferase)

The same reaction in each source database:
- Rhea 45220: methyl-Co(III)-[trimethylamine-specific corrinoid protein] + coenzyme M = Co(I)-[trimethylamine-specific corrinoid protein] + methyl-coenzyme M + H(+)
